Pathway figure: Pathway of Alzheimer's disease
Paper: Trends in Alzheimer's Disease Research Based upon Machine Learning Analysis of PubMed Abstracts. Renchu Guan, et al. Int J Biol Sci. 2019;15(10):2065-2074. PMC6775293, Figure 8
Automatic matches of the figure's words to Homo sapiens gene names (unchecked): APP, CA9, NCSTN, IDE, LPL, APOE, BAD, CASP3, CASP9, FADD, APAF1, CASP12, IRF1, TNF

Caption: Pathway of Alzheimer's disease. Our uploaded genes are marked by red stars. The red genes are labeled by KEGG, and they are in our results.
